MNXR119912: reaction in the MetaNetX namespace

Reaction: 6alpha-hydroxytyphasterol (MNXM147865) + a reduced flavin (MNXM728238) + O2 (MNXM735438) = typhasterol (MNXM479117) + an oxidized flavin (MNXM729100) + 2 H2O (WATER)
Not balanced or not checked.

The same reaction in each source database:
- MetaCyc RXN-16171: 6-hydroxytyphasterol + a reduced [NADPH-hemoprotein reductase] + dioxygen => typhasterol + an oxidized [NADPH-hemoprotein reductase] + 2 H2O
